Tetrahydrofolate interconversion in Pseudoalteromonas translucida (strain TAC 125)

Class: One-carbon metabolism

Member: Bifunctional protein FolD, gene folD (PSHAa2064), UniProt Q3IF52, EC 1.5.1.5, 3.5.4.9
  (6R)-5,10-methylene-5,6,7,8-tetrahydrofolate + NADP(+) = (6R)-5,10-methenyltetrahydrofolate + NADPH [RHEA:22812]
  (6R)-5,10-methenyltetrahydrofolate + H2O = (6R)-10-formyltetrahydrofolate + H(+) [RHEA:23700]
  Evidence for the pathway: by sequence model
Member: Serine hydroxymethyltransferase, gene glyA (PSHAa2376), UniProt Q3II23, EC 2.1.2.1
  (6R)-5,10-methylene-5,6,7,8-tetrahydrofolate + glycine + H2O = (6S)-5,6,7,8-tetrahydrofolate + L-serine [RHEA:15481]
  Cofactors: pyridoxal 5'-phosphate
  Location: Cytoplasm
  Function: Catalyzes the reversible interconversion of serine and glycine with tetrahydrofolate (THF) serving as the one-carbon carrier. This reaction serves as the major source of one-carbon groups required for the biosynthesis of purines, thymidylate, methionine, and other important biomolecules. Also exhibits THF-independent aldolase activity toward beta-hydroxyamino acids, producing glycine and aldehydes, via a retro-aldol mechanism.
  Evidence for the pathway: by sequence model
